Type: small molecule
Organism: Homo sapiens

Curated causal relations that act on it:
1. VARS1 ([this small molecule]--tRNA ligase) down-regulates the quantity of [this small molecule] by chemical modification.
  Evidence (PMID 30755602; Homo sapiens): Aminoacyl-tRNA synthetases (ARSs) function to transfer amino acids to cognate tRNA molecules, which are required for protein translation. VARS encodes the only known [this small molecule] cytoplasmic-localized aminoacyl-tRNA synthetase.

Regulated entity: valine
Identifier: CHEBI:27266